Regulon: LiuR regulon
Organism: Shewanella sp MR-7
Source: RegPrecise 3
Regulator type: Transcription factor
Regulation mode: repressor
Size: 29 genes in 9 operons
Method: comparative genomics reconstruction; positions are relative to the first gene's start codon
Biological process: Branched-chain amino acid degradation
Regulator family: MerR
Regulator locus tag: Shewmr7_2393
Regulog: LiuR - Shewanellaceae

Regulated operons:
Operon gltB-gltD
  Site: GTTAACGTTAACGTCAAG at -188 (score 5.7)
  gltB (Shewmr7_2954): glutamate synthase, large subunit
  gltD (Shewmr7_2955): glutamate synthase, small subunit
Operon bkdA1-bkdA2-bkdB
  Site: GTTTACGTTAACGTAATG at -90 (score 6.2)
  bkdA1 (Shewmr7_1947): 3-methyl-2-oxobutanoate dehydrogenase complex, E1 component, alpha subunit
  bkdA2 (Shewmr7_1948): 3-methyl-2-oxobutanoate dehydrogenase complex, E1 component, beta subuni
  bkdB (Shewmr7_1949): 3-methyl-2-oxobutanoate dehydrogenase complex, E2 component
Operon ldh
  Site: CCTTACGTTTACGTAAAG at -171 (score 6)
  ldh (Shewmr7_1673): leucine dehydrogenase
Operon aceB-Shewmr7_2844
  Site: GTTTACGTAAACGTAATA at -524 (score 5.7)
  aceB (Shewmr7_2845): malate synthase A
  Shewmr7_2844: isocitrate lyase
Operon thrA-thrB-thrC
  Site: CATTACGTTTACGTCAAC at -373 (score 5.7)
  thrA (Shewmr7_1209): aspartate kinase
  thrB (Shewmr7_1210): homoserine kinase
  thrC (Shewmr7_1211): threonine synthase
Operon liuR-liuA-liuB-liuC-liuD-liuE-liuF-liuG
  Site: CTTTACCTTTACGTAAAC at -59 (score 6)
  liuR (Shewmr7_2393): branched chain amino acid metabolism regulator, MerR family
  liuA (Shewmr7_2394): isovaleryl-CoA dehydrogenase
  liuB (Shewmr7_2395): 3-methylcrotonyl CoA carboxylase, beta subunit
  liuC (Shewmr7_2396): methylglutaconyl-CoA hydratase
  liuD (Shewmr7_2397): methylcrotonyl-CoA carboxylase, biotin-containing subunit
  liuE (Shewmr7_2398): hydroxymethylglutaryl-CoA lyase
  liuF (Shewmr7_2399): acetyl-CoA:acetoacetate-CoA transferase, beta subunit
  liuG (Shewmr7_2400): acetyl-CoA:acetoacetate-CoA transferase, alpha subunit
Operon ivdA-ivdB-ivdC-ivdD-ivdE-ivdF-ivdG
  Site: CTTTACGTTCGCGTAAAC at -96 (score 5.9)
  ivdA (Shewmr7_2664): 3-ketoacyl-CoA thiolase
  ivdB (Shewmr7_2663): methylmalonate-semialdehyde dehydrogenase
  ivdC (Shewmr7_2662): branched-chain acyl-CoA dehydrogenase
  ivdD (Shewmr7_2661): enoyl-CoA hydratase
  ivdE (Shewmr7_2660): 3-hydroxyisobutyryl-CoA hydrolase
  ivdF (Shewmr7_2659): 3-hydroxyisobutyrate dehydrogenase
  ivdG (Shewmr7_2658): 3-hydroxyacyl-CoA dehydrogenase
Operon tyrR
  Site: TTTTACGTTTGCGTAAAC at -137 (score 5.7)
  tyrR (Shewmr7_2672): aromatic amino acid biosynthesis/transport transciptional regulator
Operon etfB-etfA
  Site: GTTGACGTTAACGTTAAC at -98 (score 5.7)
  etfB (Shewmr7_1417): electron transfer flavoprotein, beta subunit
  etfA (Shewmr7_1418): electron transfer flavoprotein, alpha subunit
